Ascorbic Acid
Sus scrofa, Comparative Toxicogenomics Database, MeSH D001205

Interactions in context:
- [beta-glycerophosphoric acid co-treated with Ascorbic Acid co-treated with Dexamethasone] results in increased expression of ALPL mRNA (PMID 30481989)
- bisphenol A diglycidyl ether promotes the reaction [[beta-glycerophosphoric acid co-treated with Ascorbic Acid co-treated with Dexamethasone] results in increased expression of ALPL mRNA] (PMID 30481989)
- [beta-glycerophosphoric acid co-treated with Ascorbic Acid co-treated with Dexamethasone] results in increased expression of BCL2L1 mRNA (PMID 30481989)
- [Troglitazone co-treated with beta-glycerophosphoric acid co-treated with Ascorbic Acid co-treated with Dexamethasone] results in increased expression of CASP3 mRNA (PMID 30481989)
- [beta-glycerophosphoric acid co-treated with Ascorbic Acid co-treated with Dexamethasone] results in increased expression of CEBPA mRNA (PMID 30481989)
- Troglitazone promotes the reaction [[beta-glycerophosphoric acid co-treated with Ascorbic Acid co-treated with Dexamethasone] results in increased expression of CEBPA mRNA] (PMID 30481989)
- [beta-glycerophosphoric acid co-treated with Ascorbic Acid co-treated with Dexamethasone] results in increased expression of COL1A1 mRNA (PMID 30481989)
- bisphenol A diglycidyl ether promotes the reaction [[beta-glycerophosphoric acid co-treated with Ascorbic Acid co-treated with Dexamethasone] results in increased expression of COL1A1 mRNA] (PMID 30481989)
- [beta-glycerophosphoric acid co-treated with Ascorbic Acid co-treated with Dexamethasone] results in increased expression of CTNNB1 mRNA (PMID 30481989)
- bisphenol A diglycidyl ether promotes the reaction [[beta-glycerophosphoric acid co-treated with Ascorbic Acid co-treated with Dexamethasone] results in increased expression of CTNNB1 mRNA] (PMID 30481989)
- Troglitazone promotes the reaction [[beta-glycerophosphoric acid co-treated with Ascorbic Acid co-treated with Dexamethasone] results in increased expression of CTNNB1 mRNA] (PMID 30481989)
- [beta-glycerophosphoric acid co-treated with Ascorbic Acid co-treated with Dexamethasone] results in increased expression of FABP4 mRNA (PMID 30481989)
- bisphenol A diglycidyl ether inhibits the reaction [[beta-glycerophosphoric acid co-treated with Ascorbic Acid co-treated with Dexamethasone] results in increased expression of FABP4 mRNA] (PMID 30481989)
- Troglitazone promotes the reaction [[beta-glycerophosphoric acid co-treated with Ascorbic Acid co-treated with Dexamethasone] results in increased expression of FABP4 mRNA] (PMID 30481989)
- [beta-glycerophosphoric acid co-treated with Ascorbic Acid co-treated with Dexamethasone] results in increased expression of IGF1 mRNA (PMID 30481989)
- Troglitazone promotes the reaction [[beta-glycerophosphoric acid co-treated with Ascorbic Acid co-treated with Dexamethasone] results in increased expression of IGF1 mRNA] (PMID 30481989)
- [beta-glycerophosphoric acid co-treated with Ascorbic Acid co-treated with Dexamethasone] results in increased expression of IGF1R mRNA (PMID 30481989)
- Troglitazone promotes the reaction [[beta-glycerophosphoric acid co-treated with Ascorbic Acid co-treated with Dexamethasone] results in increased expression of IGF1R mRNA] (PMID 30481989)
- [beta-glycerophosphoric acid co-treated with Ascorbic Acid co-treated with Dexamethasone] results in increased expression of PPARG mRNA (PMID 30481989)
- bisphenol A diglycidyl ether inhibits the reaction [[beta-glycerophosphoric acid co-treated with Ascorbic Acid co-treated with Dexamethasone] results in increased expression of PPARG mRNA] (PMID 30481989)
- Troglitazone promotes the reaction [[beta-glycerophosphoric acid co-treated with Ascorbic Acid co-treated with Dexamethasone] results in increased expression of PPARG mRNA] (PMID 30481989)
- [beta-glycerophosphoric acid co-treated with Ascorbic Acid co-treated with Dexamethasone] results in increased expression of RUNX2 mRNA (PMID 30481989)
- bisphenol A diglycidyl ether promotes the reaction [[beta-glycerophosphoric acid co-treated with Ascorbic Acid co-treated with Dexamethasone] results in increased expression of RUNX2 mRNA] (PMID 30481989)
- [beta-glycerophosphoric acid co-treated with Ascorbic Acid co-treated with Dexamethasone] results in increased expression of SPP1 mRNA (PMID 30481989)
- bisphenol A diglycidyl ether promotes the reaction [[beta-glycerophosphoric acid co-treated with Ascorbic Acid co-treated with Dexamethasone] results in increased expression of SPP1 mRNA] (PMID 30481989)
- Troglitazone promotes the reaction [[beta-glycerophosphoric acid co-treated with Ascorbic Acid co-treated with Dexamethasone] results in increased expression of SPP1 mRNA] (PMID 30481989)

Effects on cell and tissue processes:
- [beta-glycerophosphoric acid co-treated with Ascorbic Acid co-treated with Dexamethasone] results in increased cellular calcium ion homeostasis, in Skin, Stem Cells, Cells, Cultured (PMID 30481989)
- bisphenol A diglycidyl ether promotes the reaction [[beta-glycerophosphoric acid co-treated with Ascorbic Acid co-treated with Dexamethasone] results in increased cellular calcium ion homeostasis], in Skin, Stem Cells, Cells, Cultured (PMID 30481989)
- Troglitazone promotes the reaction [[beta-glycerophosphoric acid co-treated with Ascorbic Acid co-treated with Dexamethasone] results in increased cellular calcium ion homeostasis], in Skin, Stem Cells, Cells, Cultured (PMID 30481989)
- [beta-glycerophosphoric acid co-treated with Ascorbic Acid co-treated with Dexamethasone] results in increased fat cell differentiation, in Skin, Stem Cells, Cells, Cultured (PMID 30481989)
- [beta-glycerophosphoric acid co-treated with Ascorbic Acid co-treated with Dexamethasone] results in increased lipid droplet formation, in Skin, Stem Cells, Cells, Cultured (PMID 30481989)
- bisphenol A diglycidyl ether inhibits the reaction [[beta-glycerophosphoric acid co-treated with Ascorbic Acid co-treated with Dexamethasone] results in increased lipid droplet formation], in Skin, Stem Cells, Cells, Cultured (PMID 30481989)
- Troglitazone promotes the reaction [[beta-glycerophosphoric acid co-treated with Ascorbic Acid co-treated with Dexamethasone] results in increased lipid droplet formation], in Skin, Stem Cells, Cells, Cultured (PMID 30481989)
- [beta-glycerophosphoric acid co-treated with Ascorbic Acid co-treated with Dexamethasone] results in increased osteoblast differentiation, in Skin, Stem Cells, Cells, Cultured (PMID 30481989)
- [deoxynivalenol affects regulation of metabolic process] which results in decreased abundance of Ascorbic Acid, in Serum (PMID 35307453)
